Organism: Homo sapiens

Receptors in cell-cell communication lists:
NCSTN (Nicastrin): listed by CellTalkDB, Cellinker (via LIANA), EMBRACE (via LIANA), HPMR (via LIANA), LIANA consensus, LRdb, NicheNet v1, NicheNet v2, OmniPath ligrecextra, Ramilowski 2015, connectomeDB2020, iTALK; plasma membrane ligand; literature supported; PMID 10993067, 12603837, 18201567, 37759382, 38349793, 26623517, 26280335, 33373587, 16641999, 30559186, 29611543, 28351972, 30630874, 36272978, 17145710, 30598546
NOTCH1 (Neurogenic locus notch homolog protein 1): listed by CellTalkDB, Cellinker (via LIANA), EMBRACE (via LIANA), LIANA consensus, LRdb, NicheNet v1, NicheNet v2, OmniPath ligrecextra, Ramilowski 2015, connectomeDB2020, iTALK; plasma membrane ligand; literature supported; predicted; stimulation; PMID 10077672, 10206645, 12374741, 16713569, 10593990, 28351972, 30598546
NOTCH4 (Neurogenic locus notch homolog protein 4): listed by CellTalkDB, Cellinker (via LIANA), EMBRACE (via LIANA), LIANA consensus, LRdb, NicheNet v1, NicheNet v2, OmniPath ligrecextra, Ramilowski 2015, connectomeDB2020, iTALK; plasma membrane ligand; literature supported; predicted; stimulation; PMID 26198319, 32196115, 11518718
NOTCH2 (Neurogenic locus notch homolog protein 2): listed by CellTalkDB, Cellinker (via LIANA), LIANA consensus, LRdb, NicheNet v1, NicheNet v2, OmniPath ligrecextra, Ramilowski 2015, connectomeDB2020, iTALK; plasma membrane ligand; literature supported; predicted; stimulation; PMID 26198319, 32196115, 11518718
NOTCH3 (Neurogenic locus notch homolog protein 3): listed by CellTalkDB, EMBRACE (via LIANA), LIANA consensus, LRdb, NicheNet v1, NicheNet v2, OmniPath ligrecextra, Ramilowski 2015, connectomeDB2020, iTALK; plasma membrane ligand; literature supported; predicted; stimulation; PMID 26198319, 32196115, 11518718
CD44 (CD44 antigen): listed by CellTalkDB, EMBRACE (via LIANA), LIANA consensus, LRdb, OmniPath ligrecextra, Ramilowski 2015, iTALK; putative; PMID 32196115
CDH1 (Cadherin-1): listed by NicheNet v1, NicheNet v2; predicted
CXCR1 (C-X-C chemokine receptor type 1): listed by NicheNet v1; predicted
DAG1 (Dystroglycan 1): listed by NicheNet v1; predicted
ITGB1 (Integrin beta-1): listed by NicheNet v1; predicted
NGFR (Tumor necrosis factor receptor superfamily member 16): listed by NicheNet v1; predicted
NPR1 (Atrial natriuretic peptide receptor 1): listed by NicheNet v1; predicted
NPR3 (Atrial natriuretic peptide receptor 3): listed by NicheNet v1; predicted
[this ligand] (Presenilin-1): listed by NicheNet v2
TGFBR1 (TGF-beta receptor type-1): listed by NicheNet v1; predicted

Ligand: PSEN1
Protein name: Presenilin-1